# BAMBI
Organism: Homo sapiens
Protein name: BMP and activin membrane-bound inhibitor homolog

Ligands in cell-cell communication lists:
1. INHBA (Inhibin beta A chain): listed by CellTalkDB, EMBRACE (via LIANA), HPMR (via LIANA), LIANA consensus, LRdb, NicheNet v1, NicheNet v2, OmniPath ligrecextra, Ramilowski 2015, Raredon 2019, connectomeDB2020, iTALK; secreted ligand; literature supported; stimulation; TGFB; PMID 10918299
2. INHBB (Inhibin beta B chain): listed by HPMR (via LIANA), NicheNet v2
3. TGFB1 (Transforming growth factor beta-1 proprotein): listed by NicheNet v1; predicted